EC 2.7.7.27, glucose-1-phosphate adenylyltransferase (SABIO-RK enzyme)
Other names: ATP:alpha-D-glucose-1-phosphate adenylyltransferase; ADP glucose pyrophosphorylase; glucose 1-phosphate adenylyltransferase; adenosine diphosphate glucose pyrophosphorylase; adenosine diphosphoglucose pyrophosphorylase; ADP-glucose pyrophosphorylase; ADP-glucose synthase; ADP-glucose synthetase; ADPG pyrophosphorylase; ADP:alpha-D-glucose-1-phosphate adenylyltransferase
Class: Transferases > Transferring phosphorous-containing groups > Nucleotidyltransferases

Reactions measured:
- ATP + D-Glucose 1-phosphate <-> Diphosphate + ADP alpha-D-glucoside
- ATP + alpha-D-Glucose 1-phosphate <-> Diphosphate + ADP alpha-D-glucoside